neomycin biosynthesis (MetaCyc pathway; reactions matched in BKMS-react)

- UDP-GlcNAc:ribostamycin N-acetylglucosaminyltransferase (EC 2.4.1.285): UDP-N-acetyl-alpha-D-glucosamine + ribostamycin = UDP + 2'''-acetyl-6'''-hydroxyneomycin C
   note: natural substrates
   ids: KEGG R08900; MetaCyc RXN-13176; BRENDA BR50181
- neomycin C transaminase (EC 2.6.1.95): neomycin C + 2-oxoglutarate = 6'''-deamino-6'''-oxoneomycin C + L-glutamate
   note: natural substrates
   ids: KEGG R08903; MetaCyc RXN-13175; BRENDA BR50194
-  (EC 5.1.3): Neomycin C <=> Neomycin B
   note: radical SAM enzyme, epimerization at C-5'''; natural substrates
   ids: KEGG R08904; MetaCyc RXN-13205
- 2'''-acetyl-6'''-hydroxyneomycin C deacetylase (EC 3.5.1.113): 2'''-acetyl-6'''-deamino-6'''-hydroxyneomycin C + H2O = 6'''-deamino-6'''-hydroxyneomycin C + acetate
   note: natural substrates
   ids: KEGG R08901; MetaCyc RXN-13177; BRENDA BR50323
- 6'''-hydroxyneomycin C oxidase (EC 1.1.3.44): 6'''-deamino-6'''-hydroxyneomycin C + O2 = 6'''-deamino-6'''-oxoneomycin C + H2O2
   note: natural substrates
   ids: KEGG R08902; MetaCyc RXN-13174; BRENDA BR50144
Gene names in square brackets are Swiss-Prot proteins with that EC number.